microRNA: hsa-miR-19b-1-5p
Species: Homo sapiens
Database: miRTarBase
Content: experimentally tested microRNA to target interactions; genes are those of the organism named

Repressed targets with strong evidence (2):
- CCND1 (cyclin D1): Western blot (site ugacaaaauagacaauuugcaca, gccgaaccaaaagaauuugcacc); PMID 22197821
- FGFR2 (fibroblast growth factor receptor 2): Luciferase reporter assay, Western blot (site uuguguuuugcuuuggaaacacccacucacuuugcaa, tgtgttttgctttggaaacacccactcactttgcaat); PMID 22197821

Tested and not found to be a functional target (3):
- CASP8 (caspase 8): Luciferase reporter assay; PMID 22197821
- ITGB8 (integrin subunit beta 8): Luciferase reporter assay; PMID 22197821
- KDR (kinase insert domain receptor): Luciferase reporter assay; PMID 22197821

Weak evidence from CLASH, PMID 23622248 (2):
- DNAH8 (dynein axonemal heavy chain 8)
- ZDHHC6 (zDHHC palmitoyltransferase 6)

Weak evidence from HITS-CLIP, PMID 19536157 (9):
- CACNB2 (calcium voltage-gated channel auxiliary subunit beta 2)
- MIMS1 (mitochondrial inner membrane structural 1)
- ZNF799 (zinc finger protein 799)
- AP3B1 (adaptor related protein complex 3 subunit beta 1)
- GTF2H5 (general transcription factor IIH subunit 5)
- ZBED11 (zinc finger BED-type containing 11)
- CMBL (carboxymethylenebutenolidase homolog)
- BCAS2 (BCAS2 pre-mRNA processing factor)
- DSTYK (dual serine/threonine and tyrosine protein kinase)

Weak evidence from HITS-CLIP, PMID 23313552 (5):
CERK, ETS1, GID4, NR4A3, ZFAND1

Weak evidence from HITS-CLIP, PMID 23824327 (20):
- ABCC12 (ATP binding cassette subfamily C member 12)
- ARHGAP1 (Rho GTPase activating protein 1)
- BPNT2 (3'(2'), 5'-bisphosphate nucleotidase 2)
- CCDC39 (coiled-coil domain 39 molecular ruler complex subunit)
- COG6 (component of oligomeric golgi complex 6)
- CXCR6 (C-X-C motif chemokine receptor 6)
- EDN1 (endothelin 1)
- ESD (esterase D)
- FAM13B (family with sequence similarity 13 member B)
- FANCF (FA complementation group F)
- GPATCH8 (G-patch domain containing 8)
- GRK3 (G protein-coupled receptor kinase 3)
- KLF7 (KLF transcription factor 7)
- MMAB (metabolism of cobalamin associated B)
- P2RY1 (purinergic receptor P2Y1)
- PKP1 (plakophilin 1)
- RHOBTB3 (Rho related BTB domain containing 3)
- SF3A1 (splicing factor 3a subunit 1)
- TMEM59 (transmembrane protein 59)
- ZSCAN2 (zinc finger and SCAN domain containing 2)

Weak evidence from HITS-CLIP, PMID 27418678 (13):
- ASB8 (ankyrin repeat and SOCS box containing 8)
- SLC43A3 (solute carrier family 43 member 3)
- TRMT10C (tRNA methyltransferase 10C, mitochondrial RNase P subunit)
- TMEM245 (transmembrane protein 245)
- EOGT (EGF domain specific O-linked N-acetylglucosamine transferase)
- SEPTIN14 (septin 14)
- SP110 (SP110 nuclear body protein)
- ERVMER34-1 (endogenous retrovirus group MER34 member 1, envelope)
- ZEB1 (zinc finger E-box binding homeobox 1)
- SNX2 (sorting nexin 2)
- C2orf15 (chromosome 2 open reading frame 15)
- WDR82 (WD repeat domain 82)
- LPP (LIM domain containing preferred translocation partner in lipoma)

Weak evidence from PAR-CLIP, PMID 20371350 (7):
- ARID1A (AT-rich interaction domain 1A)
- ZNF846 (zinc finger protein 846)
- TNFAIP6 (TNF alpha induced protein 6)
- RPLP0 (ribosomal protein lateral stalk subunit P0)
- CORO1C (coronin 1C)
- DMD (dystrophin)
- ZNF28 (zinc finger protein 28)

Weak evidence from PAR-CLIP, PMID 21572407 (12):
CBX1, EDEM1, FYCO1, GTF2E2, HMGXB4, HNRNPR, IGF2BP1, MAP3K3, MED21, RLIM, SOCS7, ZNF138

Weak evidence from PAR-CLIP, PMID 22012620 (6):
- STXBP4 (syntaxin binding protein 4)
- ZNF620 (zinc finger protein 620)
- TCN2 (transcobalamin 2)
- YIPF6 (Yip1 domain family member 6)
- ZFP14 (ZFP14 zinc finger protein)
- MYO10 (myosin X)

Weak evidence from PAR-CLIP, PMID 22100165 (1):
MOB3B

Weak evidence from PAR-CLIP, PMID 22291592 (1):
- SNAP25 (synaptosome associated protein 25)

Weak evidence from PAR-CLIP, PMID 23446348 (17):
- ABCG8 (ATP binding cassette subfamily G member 8)
- BZW1 (basic leucine zipper and W2 domains 1)
- CASP10 (caspase 10)
- CD38 (CD38 molecule)
- ESR2 (estrogen receptor 2)
- FAM161B (FAM161 centrosomal protein B)
- GDPD1 (glycerophosphodiester phosphodiesterase domain containing 1)
- GGCX (gamma-glutamyl carboxylase)
- HMGA2 (high mobility group AT-hook 2)
- KLHL15 (kelch like family member 15)
- NOM1 (nucleolar protein with MIF4G domain 1)
- PGPEP1 (pyroglutamyl-peptidase I)
- PSMG2 (proteasome assembly chaperone 2)
- SBNO1 (strawberry notch homolog 1)
- SLC38A7 (solute carrier family 38 member 7)
- SRPX2 (sushi repeat containing protein X-linked 2)
- ZNF366 (zinc finger protein 366)

Weak evidence from PAR-CLIP, PMID 23592263 (9):
- RPL30 (ribosomal protein L30)
- MDM4 (MDM4 regulator of p53)
- RASSF8 (Ras association domain family member 8)
- SLC39A9 (solute carrier family 39 member 9)
- ZNF384 (zinc finger protein 384)
- SACK1G (scaffolding CK1 anchoring protein G)
- CALM2 (calmodulin 2)
- RGL2 (ral guanine nucleotide dissociation stimulator like 2)
- FOS (Fos proto-oncogene, AP-1 transcription factor subunit)

Weak evidence from PAR-CLIP, PMID 23708386 (1):
ZNF99

Weak evidence from PAR-CLIP, PMID 24398324 (2):
- CCNT2 (cyclin T2)
- MAPK6 (mitogen-activated protein kinase 6)

Weak evidence from PAR-CLIP, PMID 26701625 (2):
NEMP2, PRR14L

Weak evidence from qRT-PCR, PMID 24955218 (1):
- MYC (MYC proto-oncogene, bHLH transcription factor)
